# domperidone
Type: synthetic organic, approved drug

Targets:
D2 receptor [Drd2] (antagonist; pKi 8.5; rat; PMID 1975644)
D2 receptor [DRD2] (antagonist, selective; pKi 7.9-8.4; human; PMID 8301582, 1354163)
D3 receptor [Drd3] (antagonist; pKi 7.0; rat; PMID 1975644)
D3 receptor [DRD3] (antagonist; pKi 7.1-7.6; human; PMID 8301582, 1354163)